Pathway figure: Synthetic pathway to bioisosteres of butenafine and buclizine
Paper: Direct synthesis of bicyclo[1.1.1]pentane (BCP) boronates from carboxylic acids. Yongchen Wang, et al. Nat Commun. 2026;17(NA). PMC13039371, F3

Caption: Direct decarboxylation allows access to two bioisosteres from a common BCP boronate reagent
